Sphingosine-responsive Regulator, SphR (sphR, PA5324)

Organism: Pseudomonas aeruginosa PAO1
Location: Cytoplasmic
General function: positive regulation of transcription, DNA-templated, regulation of transcription, DNA-templated, sphingosine catabolic process, sphingosine catabolic process
Specific function: transcription regulatory region DNA binding, sphingolipid binding, DNA binding, sequence-specific DNA binding transcription factor activity, sequence-specific DNA binding

Gene Ontology:
Function: transcription regulatory region DNA binding; sphingolipid binding; DNA binding; sequence-specific DNA binding transcription factor activity; sequence-specific DNA binding
Process: positive regulation of transcription, DNA-templated; regulation of transcription, DNA-templated; sphingosine catabolic process; sphingosine catabolic process